# TGL4, Tgl4p (Saccharomyces cerevisiae S288c)

Lipid-related gene in the LIPID MAPS Proteome Database (LMP007130). Gene ID 853964. UniProt P36165.

Synonyms: STC1
Alternate names: Tgl4p
EC Number: 3.1.1.3
Catalytic Activity: Triacylglycerol + H(2)O = diacylglycerol + a carboxylate.
Function: Releases specific fatty acids from neutral lipid triacylglycerols (TAG) thereby supplying fatty acids to a general acylation process. May have a specific role in sporulation. {ECO:0000269 PubMed:16135509}.
Similarity: Contains 1 patatin domain. {ECO:0000305}.
Subcellular Location: Lipid droplet. Membrane; Multi-pass membrane protein. Note=Lipid particle.
BioCyc pathways: phospholipid remodeling (phosphatidate); phospholipid remodeling (phosphatidylcholine); phospholipid remodeling (phosphatidylethanolamine); superpathway phosphatidate biosynthesis (yeast)
GO function: calcium-independent phospholipase A2 activity (IDA); lysophosphatidic acid acyltransferase activity (IDA); sterol esterase activity (IDA); triglyceride lipase activity (IDA)
GO process: cell budding (IMP); phospholipid metabolic process (IMP); sporulation resulting in formation of a cellular spore (IEA); triglyceride catabolic process (IMP); triglyceride mobilization (IDA)
GO component: integral component of membrane (IEA); lipid particle (IDA)
Domains: Acyl transferase/acyl hydrolase/lysophospholipase; Patatin/Phospholipase A2-related; Triacylglycerol lipase